Regulator: HFE (homeostatic iron regulator)
Species: Homo sapiens
Database: CollecTRI2
Regulator class: other regulator or complex
Content: signed links from curated resources and from text mining of abstracts (ExTRI2); counts in brackets are statements of an increase or a decrease

Activated targets (1):
- BMPR1A (bone morphogenetic protein receptor type 1A): GOA
